TERT-overexpression to telomerase activity
KEGG network element N00240, Homo sapiens
Type: Variant

[Definition]
(TERT*+TERC) -> DNA

[Steps]
1. (TERT*+TERC) leads to DNA.

[Variants]
  7015v1 (TERT*)  TERT overexpression

[Metabolites]
  DNA (C00039)

[Genes]
  TERT; telomerase reverse transcriptase (GeneID 7015)
  TERC; telomerase RNA component (GeneID 7012)

[Network maps]
  Gastric cancer (nt06261)
  Hepatocellular carcinoma (nt06263)
  Telomerase activity (cancer) (nt06232)

[Pathways]
  Hepatocellular carcinoma (hsa05225)
  Gastric cancer (hsa05226)

[Diseases]
  Hepatocellular carcinoma (H00048)
  Gastric cancer (H00018)

[References]
  Shay JW and Wright WE. Role of telomeres and telomerase in cancer. Semin Cancer Biol 21:349-53 (2011) doi:10.1016/j.semcancer.2011.10.001
  Jafri MA et al. Roles of telomeres and telomerase in cancer, and advances in telomerase-targeted therapies. Genome Med 8:69 (2016) doi:10.1186/s13073-016-0324-x
  Krupp G et al. Telomerase, immortality and cancer. Biotechnol Annu Rev 6:103-40 (2000) doi:10.1016/S1387-2656(00)06020-8
  Mu J and Wei LX. Telomere and telomerase in oncology. Cell Res 12:1-7 (2002) doi:10.1038/sj.cr.7290104
